Organism: Mus musculus
Source: miRTarBase
Content: experimentally tested microRNA to target interactions; genes are those of the organism named

Weak evidence from HITS-CLIP, PMID 21258322 (12):
Asxl2 Ppp2r3d Bach2 H2-Q4 Zfp113 Nol10 Zfp866 Grap Cdc42se2 Ogdh Cd300a Mettl2

Weak evidence from HITS-CLIP, PMID 23142080 (1):
- Rab27a (RAB27A, member RAS oncogene family)

Weak evidence from HITS-CLIP, PMID 25083871 (7):
Ttc14, Mcc, Cdc37l1, Msi2, Ptprg, Fndc1, Hipk3

microRNA: mmu-miR-291a-5p
